Robo1
Organism: Mus musculus
Protein name: Roundabout homolog 1

Ligands in cell-cell communication lists:
1. Slit1 (Slit homolog 1 protein): listed by Baccin 2020, Cain 2020, CellChatDB v2, CellTalkDB, ConnectomeDB2025, LIANA mouse consensus, NicheNet v1, Skelly 2018; SLIT signalling; secreted signaling; secreted ligand; curators' verdict: not expressed; PMID 10102268, 15768400, 10433822, 17392456, 24560577
2. Slit2 (Slit homolog 2 protein): listed by Baccin 2020, Cain 2020, CellChatDB v2, CellTalkDB, ConnectomeDB2025, LIANA mouse consensus, NicheNet v1, Skelly 2018; SLIT signalling; secreted signaling; inferred from the human pair; secreted ligand; curators' verdict: not expressed; PMID 10102268, 15768400, 25894826
3. Ncam1 (Neural cell adhesion molecule 1): listed by Baccin 2020, Cain 2020, ConnectomeDB2025, LIANA mouse consensus, NicheNet v1, Skelly 2018; inferred from the human pair; membrane ligand; curators' verdict: not expressed; PMID 16226035
4. Slit3 (Slit homolog 3 protein): listed by CellTalkDB, ConnectomeDB2025, LIANA mouse consensus; PMID 10102268, 19741192, 29504949
5. Robo1 (Roundabout homolog 1): listed by Baccin 2020, ConnectomeDB2025; inferred from the human pair; membrane ligand; curators' verdict: correct; PMID 12504588
6. Robo2 (Roundabout homolog 2): listed by ConnectomeDB2025, NicheNet v1; inferred from the human pair; predicted; PMID 12504588
7. Icam5 (Intercellular adhesion molecule 5): listed by NicheNet v1; predicted
8. Robo3 (Roundabout homolog 3): listed by ConnectomeDB2025; PMID 16226035